Organism: Arabidopsis thaliana
Source: AraCyc PMN 17

Reactions in order:
1. (2S)-eriodictyol + NADPH + H+ => luteoforol + NADP+ (EC 1.1.1.234)
   no enzyme is linked to this step in the database
2. luteoforol + dioxygen + 2-oxoglutarate + H+ => luteolinidin + succinate + CO2 + H2O (EC 1.14.20)
   no enzyme is linked to this step in the database
3. UDP-α-D-glucose + luteolinidin => luteolinidin 5-O-β-D-glucoside + UDP + H+ (EC 2.4.1)
   enzyme: UDP-glycosyltransferase 88A1, encoded by UGT88A1 (AT3G16520)

Genes (1): UGT88A1

The pathway described above is: luteolinidin 5-O-glucoside biosynthesis

Identifier: PWY-7252
Pathway class: Anthocyanin Biosynthesis
References: PMID 12667486, 11402179, 20458497, 15944692, 16832053

Summary:
Supporting evidence for this pathway in Arabidopsis thaliana col: Enzyme(s) that catalyzes one or more of the key reactions in this pathway were predicted in Arabidopsis thaliana col. Summary from MetaCyc: Anthocyanins can be divided in two groups, the common 3-hydroxyanthocyanins which bear a hydroxyl group at the 3-position of the C-ring and the rare 3-deoxyanthocyanidins which are lacking this hydroxyl group. 3-Deoxyanthocyanidins are found mostly in mosses and ferns and have been reported in higher plants especially in the New World angiosperm families Gesneriaceae and Bignoniaceae and some members of the Poaceae such as maize, sorghum and sugarcane. In the highly developed Gesneriaceae species the 3-deoxyanthocyanidins are mostly involved in providing orange-red to scarlet flower colors which have been discussed as attractants for bird pollinators. In addition, they are known to be induced as phytoalexins in response to pathogenic attacks in apple and sorghum [PMID 12667486]. The occurrence of the 3-deoxyanthocyanidins apigeninidin and luteolinidin (this pathway) has been reported from petals of Sinningia cardinalis and silk tissue of maize. Both 3-deoxyanthocyanidins are precursors to the corresponding 5-O-glucosides, i.e. apigeninidin 5-O-β-D-glucoside (see apigeninidin 5-O-glucoside biosynthesis) and luteolinidin 5-O-β-D-glucoside (this pathway) and the polymerized phlobaphenes in maize [PMID 11402179]. The first committed step of the pathway is the reduction of the respective flavanones forming flavan 4-ols. The structures of the flavan 4-ols have been questioned and a retrodihydrochalcone structure (2,4,4',6-tetrahydroxydihydrochalcone) proposed instead. However, further research is needed to address this question in more detail. Eriodictyol is the flavanone that starts the luteolinidin 5-O-glucoside biosynthesis. The flavanone 4-reductase catalyzing this reaction has been purified and characterized from Sinningia and maize. It could be demonstrated that the enzyme had a dual activity as it also accepted dihydroflavonols, hence acted as dihydroflavonol 4-reductase (DFR)/flavanone 4-reductase (FNR). The formation of 3-deoxyanthocyanins is influenced by the activity of the flavonoid 3-hydroxylase (F3H), an enzyme involved in the formation of 3-hydroxyanthocyanins, which also competes for the available flavanones. Is the F3H inhibited, e.g in prohexadione-calcium treated Malus [PMID 12667486] or naturally absent or suppressed in certain genotypes the flavanone 4-reductase directs the substrate flow towards the 3-deoxyanthocyanin biosynthesis as no flavan-3,4-diols are available for the dihydroflavonol 4-reductase to act on. The specific anthocyanidin synthase activity which converts the flavanones (here luteoforol) to the 3-deoxyanthocyanidins, i.e. luteolinidin has been shown to be expressed in petals of Sinningia but has not yet been purified and characterized. The final step in the pathway is the formation of the 5-O-glucosides which is catalyzed by the 3-deoxyanthocyanin 5-Oglucosyltransferase. This enzyme has been identified and biochemically characterized in petals of Sinningia cardinalis and shown to be very specific for the 3-deoxyanthocyanidins luteolinidin (this pathway) and apigeninidin because it did not accept any other flavonoid substrates (flavonols, flavones, flavanones, 3-hydroxyanthocyanidins) [PMID 20458497]. It has been classified as an UGT88 enzyme, a phylogenetic clade which involves anthocyanidin 5,3-O-glycosyltransferase (see rose anthocyanin biosynthesis I (via cyanidin 5-O-β-D-glucoside)) [PMID 15944692] and chalcone 4'-O-glucosyltransferase (see aurone biosynthesis) [PMID 16832053].
